SEED subsystem: Alkanesulfonates Utilization

Functional roles, each with the reactions it catalyses.

FMN reductase (EC 1.5.1.29)
  NAD + FMNH2 <=> NADH + FMN + H+ (rxn03974)
Alkanesulfonates ABC transporter ATP-binding protein
  H2O [inside] + ATP [inside] + Taurine [outside] => ADP [inside] + Phosphate [inside] + H+ [inside] + Taurine [inside] (rxn05172)
  H2O [inside] + ATP [inside] + butanesulfonate [outside] => ADP [inside] + Phosphate [inside] + H+ [inside] + butanesulfonate [inside] (rxn05512)
  H2O [inside] + ATP [inside] + ethanesulfonate [outside] => ADP [inside] + Phosphate [inside] + H+ [inside] + ethanesulfonate [inside] (rxn05552)
  H2O [inside] + ATP [inside] + hexanesulfonate [outside] => ADP [inside] + Phosphate [inside] + H+ [inside] + hexanesulfonate [inside] (rxn05585)
  H2O [inside] + ATP [inside] + Isethionate [outside] => ADP [inside] + Phosphate [inside] + H+ [inside] + Isethionate [inside] (rxn05594)
  H2O [inside] + ATP [inside] + L-Cysteate [outside] => ADP [inside] + Phosphate [inside] + H+ [inside] + L-Cysteate [inside] (rxn05599)
  H2O [inside] + ATP [inside] + MOPS [outside] => ADP [inside] + Phosphate [inside] + H+ [inside] + MOPS [inside] (rxn05620)
  H2O [inside] + ATP [inside] + methanesulfonate [outside] => ADP [inside] + Phosphate [inside] + H+ [inside] + methanesulfonate [inside] (rxn05621)
  H2O [inside] + ATP [inside] + Sulfoacetate [outside] => ADP [inside] + Phosphate [inside] + H+ [inside] + Sulfoacetate [inside] (rxn05656)
Alkanesulfonates transport system permease protein
  H2O [inside] + ATP [inside] + Taurine [outside] => ADP [inside] + Phosphate [inside] + H+ [inside] + Taurine [inside] (rxn05172)
  H2O [inside] + ATP [inside] + butanesulfonate [outside] => ADP [inside] + Phosphate [inside] + H+ [inside] + butanesulfonate [inside] (rxn05512)
  H2O [inside] + ATP [inside] + ethanesulfonate [outside] => ADP [inside] + Phosphate [inside] + H+ [inside] + ethanesulfonate [inside] (rxn05552)
  H2O [inside] + ATP [inside] + hexanesulfonate [outside] => ADP [inside] + Phosphate [inside] + H+ [inside] + hexanesulfonate [inside] (rxn05585)
  H2O [inside] + ATP [inside] + Isethionate [outside] => ADP [inside] + Phosphate [inside] + H+ [inside] + Isethionate [inside] (rxn05594)
  H2O [inside] + ATP [inside] + L-Cysteate [outside] => ADP [inside] + Phosphate [inside] + H+ [inside] + L-Cysteate [inside] (rxn05599)
  H2O [inside] + ATP [inside] + MOPS [outside] => ADP [inside] + Phosphate [inside] + H+ [inside] + MOPS [inside] (rxn05620)
  H2O [inside] + ATP [inside] + methanesulfonate [outside] => ADP [inside] + Phosphate [inside] + H+ [inside] + methanesulfonate [inside] (rxn05621)
  H2O [inside] + ATP [inside] + Sulfoacetate [outside] => ADP [inside] + Phosphate [inside] + H+ [inside] + Sulfoacetate [inside] (rxn05656)
Alkanesulfonates-binding protein
  H2O [inside] + ATP [inside] + Taurine [outside] => ADP [inside] + Phosphate [inside] + H+ [inside] + Taurine [inside] (rxn05172)
  H2O [inside] + ATP [inside] + butanesulfonate [outside] => ADP [inside] + Phosphate [inside] + H+ [inside] + butanesulfonate [inside] (rxn05512)
  H2O [inside] + ATP [inside] + ethanesulfonate [outside] => ADP [inside] + Phosphate [inside] + H+ [inside] + ethanesulfonate [inside] (rxn05552)
  H2O [inside] + ATP [inside] + hexanesulfonate [outside] => ADP [inside] + Phosphate [inside] + H+ [inside] + hexanesulfonate [inside] (rxn05585)
  H2O [inside] + ATP [inside] + Isethionate [outside] => ADP [inside] + Phosphate [inside] + H+ [inside] + Isethionate [inside] (rxn05594)
  H2O [inside] + ATP [inside] + L-Cysteate [outside] => ADP [inside] + Phosphate [inside] + H+ [inside] + L-Cysteate [inside] (rxn05599)
  H2O [inside] + ATP [inside] + MOPS [outside] => ADP [inside] + Phosphate [inside] + H+ [inside] + MOPS [inside] (rxn05620)
  H2O [inside] + ATP [inside] + methanesulfonate [outside] => ADP [inside] + Phosphate [inside] + H+ [inside] + methanesulfonate [inside] (rxn05621)
  H2O [inside] + ATP [inside] + Sulfoacetate [outside] => ADP [inside] + Phosphate [inside] + H+ [inside] + Sulfoacetate [inside] (rxn05656)
Alkanesulfonate monooxygenase (EC 1.14.14.5)
  O2 + Taurine + FMNH2 => H2O + FMN + Sulfite + Aminoacetaldehyde (rxn05737)
  O2 + FMNH2 + Isethionate => H2O + FMN + Sulfite + Glycolaldehyde (rxn08467)
  O2 + FMNH2 + methanesulfonate => H2O + FMN + Formaldehyde + Sulfite (rxn08468)
  O2 + FMNH2 + ethanesulfonate => H2O + FMN + Acetaldehyde + Sulfite (rxn08469)
  O2 + FMNH2 + butanesulfonate => H2O + FMN + Sulfite + Butanal (rxn08470)
  O2 + FMNH2 + Sulfoacetate => H2O + Glyoxalate + FMN + Sulfite (rxn08471)
  O2 + FMNH2 + hexanesulfonate => H2O + FMN + Sulfite + hexanal (rxn10067)

Class: Sulfur Metabolism > Organic sulfur assimilation